Caption: BAC cloning, BAC reporter DILI screen and analysis pipeline. Left panel BAC cloning technology is used to maintain endogenously regulated reporter protein levels and regulation. Monoclonal reporter selection from a high number of clones to ensure endogenous response to positive control stimuli and suitability of reporter for imaging. Middle panel high content live cell screen of 123 compounds at 1, 5, 10, 50 and 100 C-max at 2 or 3 replicates. Right panel image and data analysis is performed with CellProfiler/Fiji and R, respectively. In-house tools were developed in CellProfiler and R to assist in the quality and analysis of the large data output
Paper: Dynamic imaging of adaptive stress response pathway activation for prediction of drug induced liver injury. Steven Wink, et al. Arch Toxicol. 2018;92(5):1797-1814. PMC5962642, F1
Pathway figure: BAC cloning, BAC reporter DILI screen and analysis pipeline
